Text mining of the figure suggests these Homo sapiens genes: MAPK10, S1PR1, MAPK8, MAPK9, S1PR4, S1PR2, GSK3B, AKT2, S1PR3, S1PR5, SRC, MAPK3, MAPK1, AKT1, AKT3

Caption: (A) Summary of S-1-P src activation pathways in VSMC: S-1-P-mediated src phosphorylation is mediated by S-1-PR1 and S-1-PR3 through a Gβγ-dependent pathway that leads to activation of p38MAPK and JNK. The inhibitors at each level are shown in the dark boxes. (B) Summary of S-1-P signaling in VSMC: S-1-P interacts with G-protein-coupled receptors S-1-PR1, S-1-PR2 and S-1-PR3 to induce MAPK-mediated cell migration. Activation of PI3-K by S-1-P leads to activation of akt, ERK1/2 and p38MAPK and mTOR. S-1-P can mediate ras and rho activation and modulate ERK1/2 and p38MAPK activity. src is activated by S-1-P through a Gβγ pathway and can in turn activate p38MAPK and JNK. S-1-P can induce the activation of PLCβ, the production of oxygen free radicals through NAD(P)H oxidase and the activation of the EGF receptor. The incremental knowledge derived from this report is shown in the dark boxes.
Paper: Src REGULATES SPHINGOSINE-1-PHOSPHATE MEDIATED SMOOTH MUSCLE CELL MIGRATION. Enrico A. Duru, et al. J Surg Res. ;175(1):30-34. PMC3242881, F6a
Pathway figure: Src REGULATES SPHINGOSINE-1-PHOSPHATE MEDIATED SMOOTH MUSCLE CELL MIGRATION
